# xre regulon

Organism: Bacillus subtilis 168
Source: SubtiWiki

transcriptional repressor (Xre family)

Repressed targets (6):
Operon yjzJ-xkdB-xkdC-ykzK-xkdD-xtrA
  - yjzJ (BSU_12519), unknown
  - xkdB (BSU_12520), unknown
  - xkdC (BSU_12530), unknown
  - ykzK (BSU_12539), unknown
  - xkdD (BSU_12540), unknown
  - xtrA (BSU_12550), unknown

Regulator gene: phage PBSX transcriptional regulator
Function: regulation of SW.5.1.1 gene expression
Locus: BSU_12510
